Curated chemical-gene interactions, Comparative Toxicogenomics Database
Organism: Rattus norvegicus

Effects on cell and tissue processes:
- [acetosulfame affects metabolic process] which results in increased abundance of the compound, in Feces (PMID 35588986)

Compound: N-acetylcytidine (MeSH C017816)
